kaempferol 3,7-O-diglucoside (cpd25009) in ModelSEED biochemistry

formula C27H29O16, charge -1, mass 610.0; SMILES O=c1c(O[C@@H]2O[C@H](CO)[C@@H](O)[C@H](O)[C@H]2O)c(-c2ccc(O)cc2)oc2cc(O[C@@H]3O[C@H](CO)[C@@H](O)[C@H](O)[C@H]3O)cc([O-])c12; InChIKey XFFQVRFGLSBFON-DEFKTLOSSA-M

Synonyms: kaempferol 3,7-bis-O-beta-D-glucoside

MetaCyc CPD-8034

Formed in:
- Kaempferol 3-O-glucoside + UDP-GLUCOSE <=> UDP + kaempferol 3,7-O-diglucoside (rxn24737, EC 2.4.1.-)
- UDP-glucose + Kaempferol 3-O-glucoside <=> UDP + kaempferol 3,7-O-diglucoside (rxn24738, EC 2.4.1.-)